Candidate Homo sapiens genes, from OCR of the figure and alias matching: GAD1, TH, CIT, PCK1

Caption: Example pathway structures based on Z-scores of reactions, which demonstrate the metabolomic response of the selected reactions in the reported case studies, namely, the effect of an altered redox metabolism and aerobic/anaerobic growth. The dashed lines correspond to the cutoff of 1.28 (P=0.10). See text for detailed discussion. (A) Glutamate catabolic pathway. (B) Glyoxylate metabolism. (C) Glutamate dehydrogenation reactions. (D) TCA cycle. (E) Oxaloacetate metabolism.
Paper: Integration of metabolome data with metabolic networks reveals reporter reactions. Tunahan Çakir, et al. Mol Syst Biol. 2006;2:50-50. PMC1682015, Figure 2
Pathway figure: Example pathway structures based on Z-scores of reactions, which demonstrate the metabolomic response of the selected reactions in the reported case studies, namely, the effect of an altered redox metabolism and aerobic/anaerobic growth
